# NrdR regulon

Organism: Bacteroides pectinophilus ATCC 43243
Source: RegPrecise 3
Regulator type: Transcription factor
Regulation mode: repressor
Size: 3 genes in 2 operons
Method: comparative genomics reconstruction; positions are relative to the first gene's start codon

Regulated operons:
- nrdD-nrdG. Sites: GCACAATATATTGTTT at -147 (score 5.1); TTTCTATATTTGGTAG at -116 (score 3.9). Genes: nrdD (BACPEC_00926): Ribonucleotide reductase of class III (anaerobic), large subunit (EC 1.17.4.2); nrdG (BACPEC_00927): anaerobic ribonucleoside-triphosphate reductase activating protein.
- nrdD. Sites: ACGCAATATTTGGTAA at -159 (score 4.1); TATCTATATATTGTGG at -128 (score 4.5). Genes: nrdD (BACPEC_00140): Ribonucleotide reductase of class III (anaerobic), large subunit (EC 1.17.4.2).

Biological process: Deoxyribonucleotide biosynthesis
Effector: Deoxyribonucleotides
Regulator family: NrdR
Regulator locus tag: BACPEC_00737
Regulog: NrdR - Clostridia-3
